3-hydroxyacyl-CoA dehydrogenase
EC 1.1.1.35
Class: Oxidoreductases > Acting on the CH-OH group of donors > With NAD+ or NADP+ as acceptor
Systematic name: (S)-3-hydroxyacyl-CoA:NAD+ oxidoreductase
Also called: beta-hydroxyacyl dehydrogenase; beta-keto-reductase; 3-keto reductase; 3-hydroxyacyl coenzyme A dehydrogenase; beta-hydroxyacyl-coenzyme A synthetase; beta-hydroxyacylcoenzyme A dehydrogenase; beta-hydroxybutyrylcoenzyme A dehydrogenase; 3-hydroxyacetyl-coenzyme A dehydrogenase; L-3-hydroxyacyl coenzyme A dehydrogenase; L-3-hydroxyacyl CoA dehydrogenase; beta-hydroxyacyl CoA dehydrogenase; 3beta-hydroxyacyl coenzyme A dehydrogenase; 3-hydroxybutyryl-CoA dehydrogenase; beta-ketoacyl-CoA reductase; beta-hydroxy acid dehydrogenase; 3-L-hydroxyacyl-CoA dehydrogenase; 3-hydroxyisobutyryl-CoA dehydrogenase; 1-specific DPN-linked beta-hydroxybutyric dehydrogenase

Reaction:
(S)-3-hydroxyacyl-CoA + NAD+ = 3-oxoacyl-CoA + NADH + H+

Reactions in KEGG:
(3S)-3-Hydroxyadipyl-CoA + NAD+ <=> 3-Oxoadipyl-CoA + NADH + H+ (R06941)
(2S,3S)-3-Hydroxy-2-methylbutanoyl-CoA + NAD+ <=> 2-Methylacetoacetyl-CoA + NADH + H+ (R04203)
(3S)-3-Hydroxyacyl-CoA + NAD+ <=> 3-Oxoacyl-CoA + NADH + H+ (R01778)
(S)-3-Hydroxyhexadecanoyl-CoA + NAD+ <=> 3-Oxopalmitoyl-CoA + NADH + H+ (R04737)
(S)-3-Hydroxytetradecanoyl-CoA + NAD+ <=> 3-Oxotetradecanoyl-CoA + NADH (R04739)
(S)-3-Hydroxydodecanoyl-CoA + NAD+ <=> 3-Oxododecanoyl-CoA + NADH + H+ (R04741)
(S)-Hydroxydecanoyl-CoA + NAD+ <=> 3-Oxodecanoyl-CoA + NADH + H+ (R04743)
(S)-3-Hydroxyoctanoyl-CoA + NAD+ <=> 3-Oxooctanoyl-CoA + NADH + H+ (R04745)
(S)-Hydroxyhexanoyl-CoA + NAD+ <=> 3-Oxohexanoyl-CoA + NADH + H+ (R04748)
3-Hydroxy-OPC8-CoA + NAD+ <=> 3-Oxo-OPC8-CoA + NADH + H+ (R07890)
3-Hydroxy-OPC6-CoA + NAD+ <=> 3-Oxo-OPC6-CoA + NADH + H+ (R07894)
3-Hydroxy-OPC4-CoA + NAD+ <=> 3-Oxo-OPC4-CoA + NADH + H+ (R07898)
3-Hydroxypimeloyl-CoA + NAD+ <=> 3-Oxopimeloyl-CoA + NADH + H+ (R05305)
(S)-3-Hydroxyisobutyrate + NAD+ <=> (S)-Methylmalonate semialdehyde + NADH + H+ (R05066)
3-Hydroxy-5-methylhex-4-enoyl-CoA + NAD+ <=> 5-Methyl-3-oxo-4-hexenoyl-CoA + NADH + H+ (R08094)
(S)-3-Hydroxybutanoyl-CoA + NAD+ <=> Acetoacetyl-CoA + NADH + H+ (R01975)

Substrates:
(S)-3-hydroxyacyl-CoA; NAD+

Products:
3-oxoacyl-CoA; NADH; H+

Pathways:
Fatty acid elongation (map00062)
Fatty acid degradation (map00071)
Valine, leucine and isoleucine degradation (map00280)
Lysine degradation (map00310)
Benzoate degradation (map00362)
Tryptophan metabolism (map00380)
Butanoate metabolism (map00650)
Carbon fixation pathways in prokaryotes (map00720)
Pinene, camphor and geraniol degradation (map00907)
Caprolactam degradation (map00930)
Metabolic pathways (map01100)
Biosynthesis of secondary metabolites (map01110)
Microbial metabolism in diverse environments (map01120)

Comment:
Also oxidizes S-3-hydroxyacyl-N-acylthioethanolamine and S-3-hydroxyacyl-hydrolipoate. Some enzymes act, more slowly, with NADP+. Broad specificity to acyl chain-length (cf. EC 1.1.1.211 [long-chain-3-hydroxyacyl-CoA dehydrogenase]).

Orthologs:
enoyl-CoA hydratase / 3-hydroxyacyl-CoA dehydrogenase (K15016)
3-hydroxyacyl-CoA dehydrogenase / enoyl-CoA hydratase / 3-hydroxybutyryl-CoA epimerase (fadJ, K01782): E. coli fadJ
3-hydroxyacyl-CoA dehydrogenase / enoyl-CoA hydratase / 3-hydroxybutyryl-CoA epimerase / enoyl-CoA isomerase (fadB, K01825): E. coli fadB
enoyl-CoA hydratase/3-hydroxyacyl-CoA dehydrogenase (MFP2, K10527): Arabidopsis MFP2, AIM1
3-hydroxyacyl-CoA dehydrogenase (fadN, K07516)
3-hydroxyacyl-CoA dehydrogenase (HADH, K00022): human HADH
enoyl-CoA hydratase / 3-hydroxyacyl-CoA dehydrogenase / 3,2-trans-enoyl-CoA isomerase (EHHADH, K07514): human EHHADH
3-hydroxyacyl-CoA dehydrogenase / 3-hydroxy-2-methylbutyryl-CoA dehydrogenase (HSD17B10, K08683): human HSD17B10

History:
EC 1.1.1.35 created 1961

References:
Hillmer P and Gottschalk G. Solubilization and partial characterisation of particulate dehydrogenases from Clostridium kluyveri. Biochim Biophys Acta 334:12-23 (1974)
LEHNINGER AL and GREVILLE GD. The enzymic oxidation of alpha- and 2-beta-hydroxybutyrate. Biochim Biophys Acta 12:188-202 (1953) PMID:13115428
STERN JR. Crystalline beta-hydroxybutyryl dehydrogenase from pig heart. Biochim Biophys Acta 26:448-9 (1957) PMID:13499396
WAKIL SJ et al. Studies on the fatty acid oxidizing system of animal tissues. VI. beta-Hydroxyacyl coenzyme A dehydrogenase. J Biol Chem 207:631-8 (1954) PMID:13163047
